Pathway figure: Fractionated Proton Irradiation Does Not Impair Hippocampal-Dependent Short-Term or Spatial Memory in Female Mice
Paper: Fractionated Proton Irradiation Does Not Impair Hippocampal-Dependent Short-Term or Spatial Memory in Female Mice. Pilar Simmons, et al. Toxics. 2022 Sep;10(9):507. PMC9503909, F8
Text mining of the figure suggests these Homo sapiens genes: ATP6AP1, ATP6V0C, ATP6V0A1, ATP6V0D1, MYADM, MTX2, ERLIN2, H2AJ, ACOT1, MACROH2A1, H2AX, COX5B, COX6B1, H3-3A

Caption: Graphic representation of mouse hippocampus protein network 1, identified by Ingenuity Pathway Analysis (IPA) as being affected by both sham irradiation and 1H irradiation. Functions associated with the network include developmental disorder, hereditary disorder, and metabolic disease. The network is overlayed with the disease and function tool to display the 3 key molecules involved with behavior. The node color indicates expression value, and color intensity indicates degree of upregulation (red) or downregulation (green). Gray nodes are dataset molecules that were not significantly expressed and therefore did not pass the IPA analysis cutoff. Uncolored nodes were not part of our dataset but were incorporated into the pathway based on evidence stored in the Ingenuity Knowledge Base. Known direct and indirect interactions between network proteins, as well as the direction of the interaction, are indicated by arrows or blocked lines.
